Organism: Homo sapiens

Regulation collected from pathway and interaction resources:
- AURKB (Aurora kinase B) inhibits [this gene product] [PhosphoSite, SIGNOR, iPTMnet; PMID 24149858]
- AR (Androgen receptor) regulates transcription of [this gene product] [HTRIdb; PMID 20610535]
- Small molecules without a cited paper, each acts on [this gene product]: 60953 [CancerDrugsDB]
- Phosphorylation at Ser3 by AURKB [PhosphoSite]
- Phosphorylation at Ser4 by AURKB [PhosphoSite]
- Phosphorylation at Ser19 by AURKB [PhosphoSite, SIGNOR; PMID 24149858]
- Binding partners, no direction known: RAD21 [IntAct, Lit-BM-17; PMID 20818333]; SYMPK [DIP, HINT, Lit-BM-17; PMID 20861839, 23070812, 27880917]

Intercellular roles and location: intracellular

Target: SSU72
Identifier: Q9NP77
Protein name: RNA polymerase II subunit A C-terminal domain phosphatase SSU72